DERA (Homo sapiens): relations recorded in Comparative Toxicogenomics Database
Gene-to-gene relations here were derived automatically, often by joining two papers through a shared chemical. They need not mean that one gene acts on the other.

DERA has its expression controlled by FGF2 [PMID 37664457].
DERA has its state changed by AQP7 [PMID 11972053, 32406909]; AQP9 [PMID 11972053, 19341753, 32406909]; AS3MT [PMID 28537708, 32406909]; CTSL [PMID 23968587, 32406909]; GSTO1 [PMID 16930657, 32406909]; PNP [PMID 12928150, 19248796, 32406909]; SLCO1B1 [PMID 16479312, 32406909].
DERA is affected by 17beta-estradiol [PMID 19167446]; Enterolactone [PMID 19167446]; Resveratrol [PMID 19167446, 23557933]; Selenium [PMID 19244175]; aristolochic acid A [PMID 33212167]; arsenite(3-) [PMID 32406909]; benzo[a]pyrene [PMID 27901495]; biochanin A [PMID 12111696]; bisphenol A [PMID 25047013, 31601247, 33221593, 35817127]; bisphenol F [PMID 31601247]; cisplatin [PMID 27392435, 27594783]; cobalt dichloride [PMID 19320972]; coumestrol [PMID 19167446]; cyclosporin A [PMID 19770486, 20106945, 25562108]; dexamethasone [PMID 25047013]; dicrotophos [PMID 28302478]; ethyl methanesulfonate [PMID 23649840]; fulvestrant [PMID 31601247]; ivermectin [PMID 32959892]; leflunomide [PMID 28988120]; methyl methanesulfonate [PMID 23649840]; paracetamol [PMID 29067470]; phenobarbital [PMID 19159669]; rotenone [PMID 33512557]; sodium arsenite [PMID 29319823].
DERA is affected by sunitinib [PMID 31533062]; temozolomide [PMID 31758290]; urethane [PMID 28818685]; valproic acid [PMID 25979313, 29154799].
DERA is in a complex with G3BP1.